Automatic matches of the figure's words to Homo sapiens gene names (unchecked): BCL2, MCL1, XIAP, BID, BAX

Caption: (A) Classification of caspases. Caspases are divided into three subtypes: inflammatory caspases (1,4,5,11,12,13,14), initiator caspases in intrinsic and extrinsic apoptotic pathways with long N terminal (2,8,9,10), and effector caspases known for their short/absent N-terminal (3,6,7) [,]. (B) Classification of apoptotic proteins according to their function in apoptosis. Pro-apoptotic proteins are classified into Caspases and BCL-2 families. Caspases are further subdivided according to their role in apoptotic pathway. Bcl-2 proteins are classified as multidomain proteins (Bax and Bak) and BH3 only domain that either serve in intermediate pathway (Bid and inhibitors of apoptotic inhibitors such as SMAC/Diablo, HRTA/Omi, Noxa, Puma, Arts and Bim). Anti-apoptotic proteins are classified as BCL-2 multi-domain proteins (Bcl-xl, Bcl-b, Bcl-w, Mcl-1, Bf1 and DIVA/Boo) and BIR domain family (survivin, livin, bruce, c-IAP and x-IAP).
Paper: Flavonoids in Cancer and Apoptosis. Mariam Abotaleb, et al. Cancers (Basel). 2019 Jan;11(1):28. PMC6357032, F2
Pathway figure: Classification of caspases
